MNXR111608: R08026

Reaction: (2S)-hesperetin (MNXM2681) = (2S)-naringenin (MNXM738152)
Not balanced or not checked.
Compounds:
- (2S)-hesperetin (MNXM2681; chebi:28230), C16H14O6, charge 0, SMILES COC1=C(O)C=C([C@@H]2CC(=O)C3=C(C=C(O)C=C3O)O2)C=C1
- (2S)-naringenin (MNXM738152; chebi:17846), C15H12O5, charge 0, SMILES O=C1C[C@@H](C2=CC=C(O)C=C2)OC2=CC(O)=CC(O)=C12

The same reaction in each source database:
- KEGG R08026: Naringenin <=> Hesperetin
- ModelSEED rxn07816 (R08026): Naringenin = Hesperetin
